Cdc42ep1 (MGI:MGI:1929763)
Organism: Mus musculus
Type: Gene Ontology causal activity model

Annotated activities:
- Cdc42ep1 acts causally upstream of or within Rho protein signal transduction [PMID 10490598]
- Cdc42ep1 has protein binding; input Rhoq [PMID 10490598]
Other statements:
- Cdc42ep1 (located in cytoplasm) [PMID 10490598]